MNXR169948: reaction in the MetaNetX namespace

Reaction: UDP + H(+) + 16alpha,17alpha-estriol 16-O-(beta-D-glucuronate) = UDP-alpha-D-glucuronate + 16alpha,17alpha-estriol
Mass and charge balanced.

The same reaction in each source database:
- Rhea 52920: 16alpha,17alpha-estriol + UDP-alpha-D-glucuronate = 16alpha,17alpha-estriol 16-O-(beta-D-glucuronate) + UDP + H(+)
